A mathematical model

Component S1
  d(S1)/dtime = Jo - v1
Component S2
  d(S2)/dtime = v1 - v2
Component S3
  d(S3)/dtime = 2 * v2 - (v3 + v8)
Component S4
  d(S4)/dtime = v3 - v4
Component S5
  d(S5)/dtime = v4 - v5
Component S6
  d(S6)/dtime = v5 - (v6 + J)
Component S6_ex
  values: psi = 0.1
  d(S6_ex)/dtime = psi * J - v9
Component A3
  d(A3)/dtime = v3 + v4 - (2 * v1 + v7)
Component A
  values: A = 4 millimolar
  A = A2 + A3
Component N2
  d(N2)/dtime = v3 - (v6 + v8)
Component N
  values: N = 1 millimolar
  N = N1 + N2
Component v1
  values: K_i = 1 millimolar, k_1 = 550 second order rate constant
  v1 = k_1 * S1 * A3 * (1 + (A3 / K_i)^4)^(-1)
Component v2
  values: k_2 = 9.8 first order rate constant
  v2 = k_2 * S2
Component v3
  values: k_GAPDH_plus = 323.8 second order rate constant, k_GAPDH_minus = 57823.1 second order rate constant, k_PGK_plus = 76411.1 second order rate constant, k_PGK_minus = 23.7 second order rate constant
  v3 = (k_GAPDH_plus * k_PGK_plus * S3 * N1 * A2 - k_GAPDH_minus * k_PGK_minus * S4 * A3 * N2) / (k_GAPDH_minus * N2 + k_PGK_plus * A2)
Component v4
  values: k_4 = 80 second order rate constant
  v4 = k_4 * S4 * A2
Component v5
  values: k_5 = 9.7 first order rate constant
  v5 = k_5 * S5
Component v6
  values: k_6 = 2000 second order rate constant
  v6 = k_6 * S6 * N2
Component v7
  values: k_7 = 28 first order rate constant
  v7 = k_7 * A3
Component v8
  values: k_8 = 85.7 second order rate constant
  v8 = k_8 * S3 * N2
Component v9
  values: k_9 = 80 first order rate constant
  v9 = k_9 * S6_ex
Component glucose_influx_rate
  values: Jo = 50 flux
Component S6_flux_rate_across_the_plasma_membrane
  values: k = 375 first order rate constant
  J = k * (S6 - S6_ex)

This is Yeast Glycolytic Oscillations (CellML model).

Publication: PMID 10692304

Under certain well-defined conditions, a population of yeast cells exhibits glycolytic oscillations that synchronise through intercellular acetaldehyde. This implies that the dynamic phenomenon of the oscillation propagates within and between cells. Several theories to explain the mechanisms underlying these oscillations have been suggested, including the idea that the frequency of the oscillations is dependent on several molecular processes, especially glucose transport across the plasma membrane. Due to the highly integrated nature of metabolism it is difficult to study metabolites or even metabolic pathways in isolation. They are part of a much larger metabolic network.
In 2000, Jana Wolf, Jutta Passarge, Oscar J.G. Somsen, Jacky L. Snoep, Reinhart Heinrich and Hans V. Westerhoff published a kinetic model describing the transduction of intracellular and intercellular dynamics in yeast glycolytic oscillations (see the figure below).
The complete original paper reference is cited below:
Transduction of Intracellular and Intercellular Dynamics in Yeast Glycolytic Oscillations, Jana Wolf, Jutta Passarge, Oscar J.G. Somsen, Jacky L. Snoep, Reinhart Heinrich and Hans V. Westerhoff, 2000, Biophysical Journal, 78, 1145-1153. PubMed ID: 10692304